Kinetic measurements of one enzymatic reaction
Homo sapiens: Serine endopeptidases (EC 3.4.21), MASP1 (P48740), C3 (P01024). Source: Natural substrates and inhibitors of mannan-binding lectin-associated serine protease-1 and -2: a study on recombinant catalytic fragments (PMID 12538697).
  - forward direction

Reaction: Complement component C3i <-> Complement component C3b + Complement component C3a (SABIO-RK)